# GanR regulon

Organism: Bacillus licheniformis DSM 13
Source: RegPrecise 3
Regulator type: Transcription factor
Regulation mode: repressor
Size: 6 genes in 2 operons
Method: comparative genomics reconstruction; positions are relative to the first gene's start codon

Regulated operons:
- ganR. Site: ATTAGTAAAATATTTTACTAAA at -69 (score 7). Genes: ganR (BLi04281): Transcriptional regulator of galactan utilization operon, LacI family.
- ganO-ganP-ganQ-ganA-ganB. Site: TTTCGTAAAACATTTTACCTGT at -110 (score 5.8). Genes: ganO (BLi04280): Arabinogalactan oligomer ABC transporter, binding protein; ganP (BLi04279): Arabinogalactan oligomer ABC transporter, membrane protein; ganQ (BLi04278): Arabinogalactan oligomer ABC transporter, membrane protein; ganA (BLi04277): Arabinogalactan type I oligomer exo-hydrolase (beta-galactosidase, lactase); ganB (BLi04276): Arabinogalactan endo-1,4-beta-galactosidase precursor (EC 3.2.1.89).

Biological process: Galactan utilization
Effector: Beta-galactosides
Regulator family: LacI
Regulator locus tag: BLi04281
Regulog: GanR - Bacillales
